Caption: Schematic of C. glutamicum engineering for the production of C30 carotenoid 4,4’-DIA in this study. The heterologous 4,4’-DIA biosynthetic pathway is depicted. Targeted pathways for gene deletion are indicated with orange box and a red X. Genes of green and blue boxes are indicated heterologous introduced by genome integration and plasmid, respectively. Abbreviations: idsA, geranylgeranyl pyrophosphate synthase; crtE, geranylgeranyl pyrophosphate synthase; crtB, phytoene synthase; crtI, phytoene desaturase; crtEb, lycopene elongase; crtYe/f, carotenoid ɛ-cyclase; poxB, pyruvate dehydrogenase; ldhA, lactate dehydrogenase; ribK, bifunctional riboflavin kinase/FAD synthetase; ispA, farnesyl pyrophosphate synthase; crtM, 4,4’-diapophytoene synthase; crtN, 4,4’-diapophytoene desaturase
Paper: Pathway reconstruction of Corynebacterium glutamicum for C30 carotenoid 4,4′-diaponeurosporene production. Chi Young Hwang, et al. J Biol Eng. 2026;20(NA). PMC13151236, F1
Pathway figure: Corynebacterium glutamicum engineering for production of C30 carotenoid 4,4'-DIA biosynthesis
